Pathway figure: Steps 2–5 of the purine de novo synthesis pathway
Paper: Structural studies of tri-functional human GART. Martin Welin, et al. Nucleic Acids Res. 2010 Nov;38(20):7308-7319. PMC2978367, F1

Caption: Steps 2–5 of the purine de novo synthesis pathway. Enzymes and intermediates are named as defined in the text.
